Compound: Peptide L-aspartate
KEGG compound C02871

## Properties
- Formula: C5H6N2O4R2

## Reactions
- Peptide L-aspartate + 2-Oxoglutarate + Oxygen <=> Peptide 3-hydroxy-L-aspartate + Succinate + CO2 (R04073, EC 1.14.11.16)
- 4-N-(N-Acetyl-D-glucosaminyl)-protein + H2O <=> N-Acetyl-beta-D-glucosaminylamine + Peptide L-aspartate (R08707, EC 3.5.1.52)

## Comment
- Generic compound in reaction hierarchy

## Cross-references
- PubChem: 5806
